MNXR119122: reaction in the MetaNetX namespace

Reaction: (R)-2-(phosphomethyl)malate = 3-phosphonomethylmalate
Mass and charge balanced.
Compounds:
- (R)-2-(phosphomethyl)malate (MNXM1368215; metacycM:CPD-15963), C5H6O8P, charge -3, SMILES O=C([O-])C[C@@](O)(CP(=O)([O-])O)C(=O)[O-]
- 3-phosphonomethylmalate (MNXM147802; metacycM:CPD-15964), C5H6O8P, charge -3, SMILES O=C([O-])C(O)C(CP(=O)([O-])O)C(=O)[O-]
EC numbers: 5.4.99

The same reaction in each source database:
- MetaCyc RXN-15075: (R)-2-(phosphomethyl)malate => 3-phosphonomethylmalate
- ModelSEED rxn42016: (R)-2-(phosphomethyl)malate = 3-phosphonomethylmalate
